Defective F9 secretion

Organism: Homo sapiens
Source: Reactome R-HSA-9673218

A deficiency or dysfunction of factor IX (FIX) caused by mutations in the F9 gene is associated with a blood clotting disorder hemophilia B (HB). The FIX protein level may be decreased in the circulation by F9 mutations affecting FIX protein synthesis, stability, or secretion (Kurachi S et al. 1997; Enjolras N et al. 2004; Branchini A et al. 2013, 2017; Tajnik M et al. 2016; Odaira K et al. 2019).
The Reactome event describes intracellular accumulation and/or decreased secretion of FIX due to different HB-related genetic alterations spread throughout the F9 gene.
References, PMID: 9100030, 31102861, 15219198, 27227676, 23994528, 28196793

Part of: Defective factor IX causes hemophilia B

Steps:

Step 1. F9 variant is not secreted
Failed reaction: it does not take place, and no products form. Normal inputs: Non-secretable F9 variant
Takes place in: endoplasmic reticulum lumen
In healthy individuals, the coagulation factor IX (FIX) is synthesized as a 461 amino acid precursor (primarily in the liver) and then secreted into plasma where it converts factor X to its active form. FIX zymogen undergoes extensive co- and post-translational modifications, including but not limited to glycosylation and γ-carboxylation. A deficiency or dysfunction of FIX caused by mutations in the F9 gene is associated with a blood clotting disorder hemophilia B (HB). The FIX protein level may be decreased in the circulation by F9 mutations affecting FIX protein synthesis, stability, or secretion. The carboxyl-terminal region of FIX contains several natural missense mutations such as Y450C, W453R and T458K, which impair secretion of FIX and result in mild to severe forms of HB (Kurachi S et al. 1997; Branchini A et al. 2013). In addition, exon 5 of the F9 gene contains dense splicing regulatory information that overlap with the amino acid code (Tajnik M et al. 2016). Under normal conditions exon 5 is correctly recognized by the spliceosome and mostly included in the final transcript. This leads to the production of a normal FIX protein that folds correctly in the endoplasmic reticulum (ER) and is efficiently secreted into the blood to activate coagulation. Several F9 mutations in exon 5 result in exon skipping (Tajnik M et al. 2016; Odaira K et al. 2019; Katneni UK et al. 2019). The exonic splicing mutations (ESM) can be divided into three major groups which define their molecular basis. In the first group, two synonymous variants, V153V and R162R, affect binding of splicing factors and induce severe exon skipping with the production of a non-functional mRNA (Tajnik M et al. 2016). The second type of ESM, such as A164V and Q167H, showed partial splicing defects producing low amounts of normally spliced transcript that, when translated, resulted in a defective FIX protein with a significantly reduced, but not completely abolished, secretion. However, the lower amounts of the secreted proteins maintained a normal specific coagulant activity. Lastly, mutation L163F (ESM group 3) showed a splicing defect but the resulting amino acid change severely affected FIX secretion (Tajnik M et al. 2016). Another HB-associated F9 variant caused abnormal mRNA splicing, r.83_88del, and produced the mutant FIX protein (p.C28_V30delinsF), which is an in-frame mutant at the signal peptide cleavage site (Odaira K et al. 2019). The FIX C28_V30delinsF variant was found to be retained in the ER without being secreted (Odaira K et al. 2019). Studies also showed defective secretion of HB-associated F9 nonsense mutations such as R294*, R298* and R384* (Branchini A et al. 2017; Pinotti M et al. 2012). The mechanism through which nonsense mutations impair gene expression and cause human genetic disease consists of premature translation termination, and the synthesis of truncated proteins with loss‐of‐function features (Mort M et al. 2008). These mutations can trigger nonsense‐mediated decay of mRNA, that degrades mRNA transcripts that harbor a premature translation-termination codon (PTC), thus reducing the synthesis of truncated proteins (Khajavi et al. 2006; Kurosaki T & Maquat LE 2016). However, the mechanism of ribosome readthrough, which consists of misrecognition of the premature stop codon by an aminoacyl‐tRNA instead of the termination factors can restore translation impaired by nonsense mutations (Rospert S et al. 2005). The occurrence of spontaneous ribosome readthrough over F9 R294* and F9 R298* nonsense mutations led to the synthesis of traces of full‐length FIX in HB patients (Pinotti M et al. 2012). A drug-induced ribosome readthrough targeting nonsense variants is considered as a potential treatment of inherited coagulation factor disorders (Branchini A et al. 2017; Ferrarese M et al. 2018; Balestra D & Branchini A 2019).
The Reactome event describes intracellular accumulation and/or decreased secretion of FIX due to different HB-related genetic alterations spread throughout the F9 gene. The F9 variants are described in relation to changes in the protein sequence. Defective splicing events induced by F9 mutations are not shown here.
Where:
  Non-secretable F9 variant = any of F9(29-461) Y450C, F9(29-461) C155Y, F9(29-461) W453R, F9(29-461) T458K, F9(29-461) V153V, F9(29-461) C117Y, F9(29-461) R162R, F9(29-461) A164V, F9(29-461) Q167H, F9(29-461) L163F, F9 Cys28_Val30delinsPhe, F9(29-461) R294*, F9(29-461) R298*, F9(29-461) Y330*, F9(29-461) R384*, F9(29-461) R294Q, F9(29-461) R162*, F9(29-461) C28*
  F9 Cys28_Val30delinsPhe: with Replacement of residues 28 to 30 by F
References, PMID: 9100030, 29388273, 18454449, 15219198, 27227676, 15928926, 26787741, 22618954, 31102861, 23994528, 31257730, 28196793, 16757948, 31234407, 28007939, 29993188

Participating genes (1): F9